Organism: Homo sapiens
Source: HumanCyc (gene list; steps from MetaCyc)

Reaction steps:
1. glutathione + methylglyoxal => S-lactoyl-glutathione (EC 4.4.1.5)
   enzyme: Lactoylglutathione lyase, encoded by GLO1
2. H2O + S-lactoyl-glutathione => (R)-lactate + H+ + glutathione (EC 3.1.2.6)
   enzyme: Hydroxyacylglutathione hydrolase, mitochondrial, encoded by HAGH
3. (R)-lactate + 2 oxidized c-type cytochrome => 2 H+ + pyruvate + 2 reduced c-type cytochrome (EC 1.1.2.4)
   enzyme: D-lactate dehydrogenase (cytochrome), encoded by LDHD; cofactors: FAD; located in mitochondrial inner membrane; evidence: computational, experimental, PMID 11955284, 12127981. Note: Two naturally occurring forms of lactate dehydrogenase, a D-specific form and an L-specific form, have been isolated from prokaryotes, fungi and invertebrates. While D-lactate is less common in the cell, small amounts of it are normally present in the blood of mammals (at nonmolar concentrations) due to methylglyoxal metabolism [PMID 15987839]. The L-specific lactate dehydrogenase is the predominant form found in all eukaryotes. However, a D-specific form exists and is located in the matrix phase of the mitochondrial inner membrane [PMID 11955284]. The genes encoding putative human and murine D-lactate dehydrogenase have been identified by homology to yeast genes and were shown to express in a variety of tissues [PMID 12127981]. In addition, several D-lactate transporters that mediate D-lactate traffic across the mitochondrial inner membrane have been found [PMID 11955284].

Genes (3): GLO1, HAGH, LDHD

This is the pathway methylglyoxal degradation VIII

Identifier: PWY-5386-1
Synonyms: glyoxalase pathway; methylglyoxal catabolism
Pathway class: Aldehyde Degradation; Methylglyoxal Detoxification
Expected taxonomic range: Fungi
Key reactions: D-lactate dehydrogenase (cytochrome)
